CUB and zona pellucida-like domain-containing protein 1
KEGG ortholog K24793
Symbol: CUZD1

Genes in model organisms:
- Homo sapiens (human): CUZD1
- Rattus norvegicus (rat): Cuzd1
